ModelSEED biochemistry: reactions without an EC number (Published Model) (part 4 of 8)

1253 reactions.

L-Asparagine <=> H2O + protein-linked asparagine residue (N-glycosylation site)
  incorporation of asn-L residue into a protein, rxn34342; not balanced as written (CPDFORMERROR)
H+ + Cytochrome c3+ <=> Cytochrome c2+
  ferrocytochrome c recycle, chloroplast, rxn34343; also called ferrocytochrome c recycle; not balanced as written (CI:-1)
Ferricytochrome b5 <=> Ferrocytochrome b5
  ferrocytochrome b5 recycle, cytosol, rxn34344; also called ferrocytochrome b5 recycle; not balanced as written (CPDFORMERROR)
H2O + UDP-L-arabinose => UDP + H+ + L-Arabinose
  UDP-L-arabinose degradation, rxn34563; dG'0 -4.7 +/- 0.5 kcal/mol (eQuilibrator)
NADPH + 2 O2 + 2 H+ + 4-methylzymosterol => 2 H2O + NADP + Formate + Zymosterol
  4alpha-methylzymosterol demethylase, rxn34585; not balanced as written (CI:-2)
NADPH + O2 + H+ + 4-methylzymosterol => 2 H2O + NADP + 3-Keto-4-methylzymosterol
  4alpha-methylzymosterol reductase, rxn34586
NADPH + 2 O2 + 2 H+ + 24-Methylenecycloartanol => 2 H2O + NADP + Formate + Cycloeucalenol
  cycloeucalenol synthase, rxn34596; not balanced as written (CI:-2)
FAD + 5alpha-Cholesta-7,24-dien-3beta-ol <=> FADH2 + 7-Dehydrodesmosterol
  7-dehydrodesmosterol desaturase, rxn34597
FADH2 + 7-Dehydrodesmosterol <=> FAD + Desmosterol
  desmosterol desaturase, rxn34599
S-Adenosyl-L-methionine + beta-Tocopherol <=> S-Adenosyl-homocysteine + H+ + Vitamin E
  beta-tocopherol methyltransferase, rxn34613
Provitamin D3 + photon (281 to 306 nm, UVB) <=> Vitamin D3
  vitamin D3 synthesis (non-enzymatic, UV-light requiring), rxn34616; not balanced as written (CPDFORMERROR)
NADPH + H+ + 3-Oxostearoyl-CoA <=> NADP + (S)-3-Hydroxyoctadecanoyl-CoA
  3-oxoacyl-CoA reductase (18:0), rxn34618; dG'0 -6.3 +/- 0.3 kcal/mol (eQuilibrator)
H2O + Oleoyl-CoA <=> CoA + H+ + octadecenoate (18:1(9Z))
  fatty-acyl-CoA hydrolase (18:1(9Z)), rxn34620; not balanced as written (CPDFORMERROR)
H2O + linoleic coenzyme A <=> CoA + H+ + linoleic acid (all cis C18:2) n-6
  linoleoyl-CoA hydrolase (18:2(9Z,12Z)), rxn34621; not balanced as written (CPDFORMERROR)
H2O + alpha-Linolenoyl-CoA <=> CoA + H+ + alpha-Linolenic acid, C18:3, n-3
  alpha-Linolenoyl-CoA hydrolase (18:3(9Z,12Z,15Z)), rxn34623; not balanced as written (CPDFORMERROR)
NADH + O2 + H+ + linoleic coenzyme A <=> 2 H2O + NAD + gamma-Linolenoyl-CoA
  Linoleoyl-CoA, hydrogen-donor:oxygen oxidoreductase, rxn34624; not balanced as written (CPDFORMERROR)
NADPH + O2 + H+ + beta-Carotene => H2O + NADP + beta-Cryptoxanthin
  beta-carotene hydroxylase, rxn34636
O2 + beta-Carotene + Reducedferredoxin <=> H2O + Echinenone + Oxidizedferredoxin
  beta-carotene ketolase, rxn34637; not balanced as written (CI:2)
NADPH + O2 + H+ + beta-Cryptoxanthin => H2O + NADP + Zeaxanthin
  beta-Cryptoxanthin hydroxylase, rxn34638
NADPH + O2 + H+ + alpha-Carotene => H2O + NADP + alpha-Cryptoxanthin
  alpha-carotene hydroxylase (alpha-cryptoxanthin forming), rxn34640
NADPH + O2 + H+ + alpha-Cryptoxanthin => H2O + NADP + Lutein
  cryptoxanthin hydroxylase, rxn34641
NADPH + O2 + H+ + Lutein <=> H2O + NADP + Loroxanthin
  lutein hydroxylase, rxn34647; not balanced as written (CPDFORMERROR)
O2 + 2 H+ + Neurosporene + reduced plastoquinone <=> 2 H2O + Lycopene + oxidized plastoquinone
  Neurosporene oxidoreductase, rxn34649; not balanced as written (CPDFORMERROR)
Phytoene + oxidized plastoquinone <=> 2 H+ + Phytofluene + reduced plastoquinone
  phytoene desaturase (1), rxn34650; not balanced as written (CPDFORMERROR)
Phytofluene + oxidized plastoquinone <=> zeta-Carotene + reduced plastoquinone
  phytoene desaturase (2), rxn34651; not balanced as written (CPDFORMERROR)
O2 + zeta-Carotene + reduced plastoquinone <=> 2 H2O + Neurosporene + oxidized plastoquinone
  zeta-carotene desaturase, rxn34655; not balanced as written (CPDFORMERROR)
FADH2 + Electron transfer flavoprotein oxidized <=> FAD + 3 H+ + Electron transfer flavoprotein reduced
  electron transfer flavoprotein, rxn34657; not balanced as written (CPDFORMERROR)
2 H+ + Ubiquinone-8 + Electron transfer flavoprotein reduced <=> Ubiquinol-8 + Electron transfer flavoprotein oxidized
  Electron transfer flavoprotein-ubiquinone oxidoreductase, rxn34658; not balanced as written (CPDFORMERROR)
O2 + Citalopram => Formate + H+ + Demethylcitalopram
  citalopram demethylase, rxn34676
NADH + O2 + Citalopram => H2O + NAD + Citalopram N-oxide
  citalopram monooxygenase, rxn34677
O2 + Demethylcitalopram => Formate + H+ + Didemethylcitalopram
  demethylcitalopram demethylase, rxn34680
2 O2 + Lidocaine => 2 Formate + 2 H+ + Monoethylglycinexylidide
  lidocaine demethylase, rxn34683
NADPH + Oxidized flavoprotein (cytochrome P-450) <=> NADP + H+ + Reduced flavoprotein (cytochrome P-450)
  cytochrome P-450 reductase, cytosol, rxn34693; also called cytochrome P-450 reductase; not balanced as written (CPDFORMERROR)
O2 + 2 H+ + Tegafur + Reduced flavoprotein (cytochrome P-450) <=> H2O + 5-FU + Succindialdehyde + Oxidized flavoprotein (cytochrome P-450)
  tegafur monooxygenase, rxn34694; not balanced as written (CPDFORMERROR)
NADPH + 3-Oxostearoyl-[acp] <=> NADP + R-3-Hydroxyoctadecanoyl-acyl-carrierprotein-
  3-oxoacyl-[acyl-carrier-protein] reductase (n-C18:0), rxn34699; not balanced as written (CI:2)
4 NADPH + O2 + Oxidizedferredoxin + Palmitoyl-ACP <=> 2 H2O + 4 NADP + 2 H+ + Reducedferredoxin + Hexadecenoyl-ACP
  acyl-[acyl-carrier-protein] delta9-desaturase ((9Z)-n-C16:1), rxn34706; not balanced as written (CI:5)
4 NADPH + O2 + Oxidizedferredoxin + Stearoyl-[acyl-carrier protein] <=> 2 H2O + 4 NADP + Reducedferredoxin + cis-octadec-9-enoyl-[acyl-carrier protein] ((9Z)-n-C18:1)
  stearoyl-[acyl-carrier-protein] delta9-desaturase ((9Z)-n-C18:1), rxn34707; not balanced as written (CPDFORMERROR)
NADH + H+ + trans-octadec-2-enoyl-[acyl-carrier protein] <=> NAD + Stearoyl-[acyl-carrier protein]
  enoyl-[acyl-carrier-protein] reductase (NADH) (n-C18:0), rxn34713; not balanced as written (CI:-1)
NADH + H+ + trans-3-cis-11-vacceoyl-[acyl-carrier protein] <=> NAD + cis-octadec-11-enoyl-[acyl-carrier protein]
  enoyl-[acyl-carrier-protein] reductase (NADH) ((11Z)-n-C18:1), rxn34714
NADPH + H+ + trans-3-cis-11-vacceoyl-[acyl-carrier protein] <=> NADP + cis-octadec-11-enoyl-[acyl-carrier protein]
  enoyl-[acyl-carrier-protein] reductase (NADPH) ((11Z)-n-C18:1), rxn34715
H2O + cis-octadec-9-enoyl-[acyl-carrier protein] ((9Z)-n-C18:1) <=> H+ + ACP + octadecenoate (18:1(9Z))
  oleoyl-[acyl-carrier-protein] hydrolase ((9Z)-n-C18:1), rxn34725; not balanced as written (CPDFORMERROR)
H2O + cis-octadec-11-enoyl-[acyl-carrier protein] <=> ACP + octadecenoate
  oleoyl-[acyl-carrier-protein] hydrolase ((11Z)-n-C18:1), rxn34726; not balanced as written (CI:-2)
ATP + ACP + octadecenoate (18:1(9Z)) <=> PPi + AMP + H+ + cis-octadec-9-enoyl-[acyl-carrier protein] ((9Z)-n-C18:1)
  long-chain-fatty-acid-[acyl-carrier-protein] ligase (18:1(9Z)), rxn34740; not balanced as written (CPDFORMERROR)
ATP + ACP + octadecenoate <=> PPi + AMP + H+ + cis-octadec-11-enoyl-[acyl-carrier protein]
  long-chain-fatty-acid-[acyl-carrier-protein] ligase (18:1(11Z)), rxn34744; not balanced as written (CI:2)
ATP + CoA + coniferonic acid (18:4(5Z,9Z,12Z,15Z)) <=> PPi + AMP + H+ + coniferonyl-coa
  Coniferonic acid:CoA ligase (AMP-forming), rxn34746; not balanced as written (CPDFORMERROR)
NADPH + Oxidized flavoprotein (cytochrome P-450) <=> NADP + H+ + Reduced flavoprotein (cytochrome P-450)
  cytochrome P-450 reductase, chloroplast, rxn34747; also called cytochrome P-450 reductase; not balanced as written (CPDFORMERROR); obsolete duplicate of rxn34693
O2 + ddca + Reduced flavoprotein (cytochrome P-450) <=> H2O + Oxidized flavoprotein (cytochrome P-450) + omega hydroxy dodecanoate (n-C12:0)
  fatty acid omega-hydroxylase (12:0), rxn34748; not balanced as written (CPDFORMERROR)
O2 + Myristic acid + Reduced flavoprotein (cytochrome P-450) <=> H2O + Oxidized flavoprotein (cytochrome P-450) + omega hydroxy tetradecanoate (n-C14:0)
  fatty acid omega-hydroxylase (14:0), rxn34749; not balanced as written (CPDFORMERROR)
O2 + Palmitate + Reduced flavoprotein (cytochrome P-450) <=> H2O + Oxidized flavoprotein (cytochrome P-450) + omega hydroxy hexadecanoate (n-C16:0)
  fatty acid omega-hydroxylase (16:0), rxn34750; not balanced as written (CPDFORMERROR)
O2 + Reduced flavoprotein (cytochrome P-450) + octadecenoate (18:1(9Z)) <=> H2O + Oxidized flavoprotein (cytochrome P-450) + omega hydroxy octadecenoate (18:1(9Z))
  fatty acid omega-hydroxylase (18:1(9Z)), rxn34751; not balanced as written (CPDFORMERROR)
O2 + Reduced flavoprotein (cytochrome P-450) + linoleic acid (all cis C18:2) n-6 <=> H2O + Oxidized flavoprotein (cytochrome P-450) + omega hydroxy linoleate (18:2(9Z,12Z))
  fatty acid omega-hydroxylase (18:2(9Z,12Z)), rxn34752; not balanced as written (CPDFORMERROR)
ATP + CoA + linoleic acid (all cis C18:2) n-6 <=> PPi + AMP + linoleic coenzyme A
  Linoleic acid:CoA ligase (AMP-forming), rxn34753; not balanced as written (CPDFORMERROR)
ATP + CoA + alpha-Linolenic acid, C18:3, n-3 <=> PPi + AMP + alpha-Linolenoyl-CoA
  alpha-Linolenic acid:CoA ligase (AMP-forming), rxn34754; not balanced as written (CPDFORMERROR)
ATP + CoA + Gamolenic acid <=> PPi + AMP + gamma-Linolenoyl-CoA
  gamma-Linolenic acid:CoA ligase (AMP-forming), rxn34755; dG'0 -3.2 +/- 1.6 kcal/mol (dGPredictor)
ATP + CoA + pinolenic acid (18:3(5Z,9Z,12Z)) <=> PPi + AMP + pinolenyl-coa
  Pinolenic acid:CoA ligase (AMP-forming), rxn34756; not balanced as written (CPDFORMERROR)
alpha-D-Glucose <=> beta-D-Fructose
  alpha-D-Glucose aldose-ketose-isomerase, rxn34760; dG'0 -0.1 +/- 0.2 kcal/mol (openTECR)
H2O + beta-D-Fructose 2-phosphate => Phosphate + beta-D-Fructose
  D-Fructose 2-phosphate phosphatase, rxn34763; dG'0 -7.7 +/- 0.6 kcal/mol (eQuilibrator)
D-Mannose <=> beta-D-Fructose
  D-mannose aldose-ketose-isomerase, rxn34765; dG'0 -0.1 +/- 0.2 kcal/mol (openTECR)
H2O + Melibiose <=> Galactose + alpha-D-Glucose
  melibiose galactohydrolase (glc-A), rxn34775; dG'0 -1.8 +/- 0.5 kcal/mol (openTECR); also called R_melibiose_galactohydrolase; obsolete duplicate of rxn31411
H2O + Melibiose <=> Galactose + beta-D-Glucose
  melibiose galactohydrolase (glc-B), rxn34776; dG'0 -1.8 +/- 0.5 kcal/mol (openTECR)
H2O + Melitose <=> Melibiose + beta-D-Fructose
  raffinose fructohydrolase, rxn34780
H2O + Stachyose => Manninotriose + beta-D-Fructose
  stachyose fructohydrolase, rxn34782; dG'0 -5.8 +/- 0.6 kcal/mol (eQuilibrator)
H2O + Sucrose => beta-D-Glucose + beta-D-Fructose
  sucrose glucohydrolase (glc-B), rxn34784; dG'0 -5.0 +/- 0.7 kcal/mol (eQuilibrator)
Palmitoyl-CoA + 1,2-Diacyl-sn-glycerol (1-hexadecanoyl,2-(11Z)-octadecenoyl, 16:0/18:1(11Z)) <=> CoA + Triacylglycerol (16:0/18:1(11Z)/16:0)
  acyl-CoA: diacylglycerol acyltransferase (16:0), rxn34799; not balanced as written (CPDFORMERROR)
octadecanoyl-CoA + 1,2-Diacyl-sn-glycerol (1-hexadecanoyl,2-(11Z)-octadecenoyl, 16:0/18:1(11Z)) <=> CoA + Triacylglycerol (16:0/18:1(11Z)/18:0)
  acyl-CoA: diacylglycerol acyltransferase (18:0), rxn34800; not balanced as written (CPDFORMERROR)
1,2-Diacyl-sn-glycerol (1-hexadecanoyl,2-(11Z)-octadecenoyl, 16:0/18:1(11Z)) + (11Z)-octadecenoyl-coa <=> CoA + Triacylglycerol (16:0/18:1(11Z)/18:1(11Z))
  acyl-CoA: diacylglycerol acyltransferase (18:1(11Z)), rxn34801; not balanced as written (CPDFORMERROR)
Oleoyl-CoA + 1,2-Diacyl-sn-glycerol (1-hexadecanoyl,2-(11Z)-octadecenoyl, 16:0/18:1(11Z)) <=> CoA + Triacylglycerol (16:0/18:1(11Z)/18:1(9Z))
  acyl-CoA: diacylglycerol acyltransferase (18:1(9Z)), rxn34802; not balanced as written (CPDFORMERROR)
1,2-Diacyl-sn-glycerol (1-hexadecanoyl,2-(11Z)-octadecenoyl, 16:0/18:1(11Z)) + pinolenyl-coa <=> CoA + Triacylglycerol (16:0/18:1(11Z)/18:3(5Z,9Z,12Z))
  acyl-CoA: diacylglycerol acyltransferase (18:3(5Z,9Z,12Z)), rxn34803; not balanced as written (CPDFORMERROR)
1,2-Diacyl-sn-glycerol (1-hexadecanoyl,2-(11Z)-octadecenoyl, 16:0/18:1(11Z)) + coniferonyl-coa <=> CoA + Triacylglycerol (16:0/18:1(11Z)/18:4(5Z,9Z,12Z,15Z))
  acyl-CoA: diacylglycerol acyltransferase (18:4(5Z,9Z,12Z,15Z)), rxn34804; not balanced as written (CPDFORMERROR)
Palmitoyl-CoA + 1,2-Diacyl-sn-glycerol (1-hexadecanoyl,2-(9Z)-octadecenoyl, 16:0/18:1(9Z)) <=> CoA + Triacylglycerol (16:0/18:1(9Z)/16:0)
  acyl-CoA: diacylglycerol acyltransferase (16:0), rxn34805; not balanced as written (CPDFORMERROR)
octadecanoyl-CoA + 1,2-Diacyl-sn-glycerol (1-hexadecanoyl,2-(9Z)-octadecenoyl, 16:0/18:1(9Z)) <=> CoA + Triacylglycerol (16:0/18:1(9Z)/18:0)
  acyl-CoA: diacylglycerol acyltransferase (18:0), rxn34806; not balanced as written (CPDFORMERROR)
1,2-Diacyl-sn-glycerol (1-hexadecanoyl,2-(9Z)-octadecenoyl, 16:0/18:1(9Z)) + (11Z)-octadecenoyl-coa <=> CoA + Triacylglycerol (16:0/18:1(9Z)/18:1(11Z))
  acyl-CoA: diacylglycerol acyltransferase (18:1(11Z)), rxn34807; not balanced as written (CPDFORMERROR)
Oleoyl-CoA + 1,2-Diacyl-sn-glycerol (1-hexadecanoyl,2-(9Z)-octadecenoyl, 16:0/18:1(9Z)) <=> CoA + Triacylglycerol (16:0/18:1(9Z)/18:1(9Z))
  acyl-CoA: diacylglycerol acyltransferase (18:1(9Z)), rxn34808; not balanced as written (CPDFORMERROR)
1,2-Diacyl-sn-glycerol (1-hexadecanoyl,2-(9Z)-octadecenoyl, 16:0/18:1(9Z)) + pinolenyl-coa <=> CoA + Triacylglycerol (16:0/18:1(9Z)/18:3(5Z,9Z,12Z))
  acyl-CoA: diacylglycerol acyltransferase (18:3(5Z,9Z,12Z)), rxn34809; not balanced as written (CPDFORMERROR)
1,2-Diacyl-sn-glycerol (1-hexadecanoyl,2-(9Z)-octadecenoyl, 16:0/18:1(9Z)) + coniferonyl-coa <=> CoA + Triacylglycerol (16:0/18:1(9Z)/18:4(5Z,9Z,12Z,15Z))
  acyl-CoA: diacylglycerol acyltransferase (18:4(5Z,9Z,12Z,15Z)), rxn34810; not balanced as written (CPDFORMERROR)
Palmitoyl-CoA + 1,2-Diacyl-sn-glycerol (1-octadecanoyl,2-(9Z)-octadecenoyl, 18:0/18:1(9Z)) <=> CoA + Triacylglycerol (18:0/18:1(9Z)/16:0)
  acyl-CoA: diacylglycerol acyltransferase (16:0), rxn34811; not balanced as written (CPDFORMERROR)
octadecanoyl-CoA + 1,2-Diacyl-sn-glycerol (1-octadecanoyl,2-(9Z)-octadecenoyl, 18:0/18:1(9Z)) <=> CoA + Triacylglycerol (18:0/18:1(9Z)/18:0)
  acyl-CoA: diacylglycerol acyltransferase (18:0), rxn34812; not balanced as written (CPDFORMERROR)
1,2-Diacyl-sn-glycerol (1-octadecanoyl,2-(9Z)-octadecenoyl, 18:0/18:1(9Z)) + (11Z)-octadecenoyl-coa <=> CoA + Triacylglycerol (18:0/18:1(9Z)/18:1(11Z))
  acyl-CoA: diacylglycerol acyltransferase (18:1(11Z)), rxn34813; not balanced as written (CPDFORMERROR)
Oleoyl-CoA + 1,2-Diacyl-sn-glycerol (1-octadecanoyl,2-(9Z)-octadecenoyl, 18:0/18:1(9Z)) <=> CoA + Triacylglycerol (18:0/18:1(9Z)/18:1(9Z))
  acyl-CoA: diacylglycerol acyltransferase (18:1(9Z)), rxn34814; not balanced as written (CPDFORMERROR)
1,2-Diacyl-sn-glycerol (1-octadecanoyl,2-(9Z)-octadecenoyl, 18:0/18:1(9Z)) + pinolenyl-coa <=> CoA + Triacylglycerol (18:0/18:1(9Z)/18:3(5Z,9Z,12Z))
  acyl-CoA: diacylglycerol acyltransferase (18:3(5Z,9Z,12Z)), rxn34815; not balanced as written (CPDFORMERROR)
1,2-Diacyl-sn-glycerol (1-octadecanoyl,2-(9Z)-octadecenoyl, 18:0/18:1(9Z)) + coniferonyl-coa <=> CoA + Triacylglycerol (18:0/18:1(9Z)/18:4(5Z,9Z,12Z,15Z))
  acyl-CoA: diacylglycerol acyltransferase (18:4(5Z,9Z,12Z,15Z)), rxn34816; not balanced as written (CPDFORMERROR)
Palmitoyl-CoA + 1,2-Diacyl-sn-glycerol (1,2-di-(11Z)-octadecenoyl, 18:1(11Z)/18:1(11Z)) <=> CoA + Triacylglycerol (18:1(11Z)/18:1(11Z)/16:0)
  acyl-CoA: diacylglycerol acyltransferase (16:0), rxn34817; not balanced as written (CPDFORMERROR)
octadecanoyl-CoA + 1,2-Diacyl-sn-glycerol (1,2-di-(11Z)-octadecenoyl, 18:1(11Z)/18:1(11Z)) <=> CoA + Triacylglycerol (18:1(11Z)/18:1(11Z)/18:0)
  acyl-CoA: diacylglycerol acyltransferase (18:0), rxn34818; not balanced as written (CPDFORMERROR)
1,2-Diacyl-sn-glycerol (1,2-di-(11Z)-octadecenoyl, 18:1(11Z)/18:1(11Z)) + (11Z)-octadecenoyl-coa <=> CoA + Triacylglycerol (18:1(11Z)/18:1(11Z)/18:1(11Z))
  acyl-CoA: diacylglycerol acyltransferase (18:1(11Z)), rxn34819; not balanced as written (CPDFORMERROR)
Oleoyl-CoA + 1,2-Diacyl-sn-glycerol (1,2-di-(11Z)-octadecenoyl, 18:1(11Z)/18:1(11Z)) <=> CoA + Triacylglycerol (18:1(11Z)/18:1(11Z)/18:1(9Z))
  acyl-CoA: diacylglycerol acyltransferase (18:1(9Z)), rxn34820; not balanced as written (CPDFORMERROR)
1,2-Diacyl-sn-glycerol (1,2-di-(11Z)-octadecenoyl, 18:1(11Z)/18:1(11Z)) + pinolenyl-coa <=> CoA + Triacylglycerol (18:1(11Z)/18:1(11Z)/18:3(5Z,9Z,12Z))
  acyl-CoA: diacylglycerol acyltransferase (18:3(5Z,9Z,12Z)), rxn34821; not balanced as written (CPDFORMERROR)
1,2-Diacyl-sn-glycerol (1,2-di-(11Z)-octadecenoyl, 18:1(11Z)/18:1(11Z)) + coniferonyl-coa <=> CoA + Triacylglycerol (18:1(11Z)/18:1(11Z)/18:4(5Z,9Z,12Z,15Z))
  acyl-CoA: diacylglycerol acyltransferase (18:4(5Z,9Z,12Z,15Z)), rxn34822; not balanced as written (CPDFORMERROR)
Palmitoyl-CoA + 1,2-Diacyl-sn-glycerol (1-(11Z)-octadecenoyl,2-(9Z)-octadecenoyl, 18:1(11Z)/18:1(9Z)) <=> CoA + Triacylglycerol (18:1(11Z)/18:1(9Z)/16:0)
  acyl-CoA: diacylglycerol acyltransferase (16:0), rxn34823; not balanced as written (CPDFORMERROR)
octadecanoyl-CoA + 1,2-Diacyl-sn-glycerol (1-(11Z)-octadecenoyl,2-(9Z)-octadecenoyl, 18:1(11Z)/18:1(9Z)) <=> CoA + Triacylglycerol (18:1(11Z)/18:1(9Z)/18:0)
  acyl-CoA: diacylglycerol acyltransferase (18:0), rxn34824; not balanced as written (CPDFORMERROR)
1,2-Diacyl-sn-glycerol (1-(11Z)-octadecenoyl,2-(9Z)-octadecenoyl, 18:1(11Z)/18:1(9Z)) + (11Z)-octadecenoyl-coa <=> CoA + Triacylglycerol (18:1(11Z)/18:1(9Z)/18:1(11Z))
  acyl-CoA: diacylglycerol acyltransferase (18:1(11Z)), rxn34825; not balanced as written (CPDFORMERROR)
Oleoyl-CoA + 1,2-Diacyl-sn-glycerol (1-(11Z)-octadecenoyl,2-(9Z)-octadecenoyl, 18:1(11Z)/18:1(9Z)) <=> CoA + Triacylglycerol (18:1(11Z)/18:1(9Z)/18:1(9Z))
  acyl-CoA: diacylglycerol acyltransferase (18:1(9Z)), rxn34826; not balanced as written (CPDFORMERROR)
1,2-Diacyl-sn-glycerol (1-(11Z)-octadecenoyl,2-(9Z)-octadecenoyl, 18:1(11Z)/18:1(9Z)) + pinolenyl-coa <=> CoA + Triacylglycerol (18:1(11Z)/18:1(9Z)/18:3(5Z,9Z,12Z))
  acyl-CoA: diacylglycerol acyltransferase (18:3(5Z,9Z,12Z)), rxn34827; not balanced as written (CPDFORMERROR)
1,2-Diacyl-sn-glycerol (1-(11Z)-octadecenoyl,2-(9Z)-octadecenoyl, 18:1(11Z)/18:1(9Z)) + coniferonyl-coa <=> CoA + Triacylglycerol (18:1(11Z)/18:1(9Z)/18:4(5Z,9Z,12Z,15Z))
  acyl-CoA: diacylglycerol acyltransferase (18:4(5Z,9Z,12Z,15Z)), rxn34828; not balanced as written (CPDFORMERROR)
Palmitoyl-CoA + 1,2-Diacyl-sn-glycerol (1-(9Z)-octadecenoyl,2-(11Z)-octadecenoyl, 18:1(9Z)/18:1(11Z)) <=> CoA + Triacylglycerol (18:1(9Z)/18:1(11Z)/16:0)
  acyl-CoA: diacylglycerol acyltransferase (16:0), rxn34829; not balanced as written (CPDFORMERROR)
octadecanoyl-CoA + 1,2-Diacyl-sn-glycerol (1-(9Z)-octadecenoyl,2-(11Z)-octadecenoyl, 18:1(9Z)/18:1(11Z)) <=> CoA + Triacylglycerol (18:1(9Z)/18:1(11Z)/18:0)
  acyl-CoA: diacylglycerol acyltransferase (18:0), rxn34830; not balanced as written (CPDFORMERROR)
1,2-Diacyl-sn-glycerol (1-(9Z)-octadecenoyl,2-(11Z)-octadecenoyl, 18:1(9Z)/18:1(11Z)) + (11Z)-octadecenoyl-coa <=> CoA + Triacylglycerol (18:1(9Z)/18:1(11Z)/18:1(11Z))
  acyl-CoA: diacylglycerol acyltransferase (18:1(11Z)), rxn34831; not balanced as written (CPDFORMERROR)
Oleoyl-CoA + 1,2-Diacyl-sn-glycerol (1-(9Z)-octadecenoyl,2-(11Z)-octadecenoyl, 18:1(9Z)/18:1(11Z)) <=> CoA + Triacylglycerol (18:1(9Z)/18:1(11Z)/18:1(9Z))
  acyl-CoA: diacylglycerol acyltransferase (18:1(9Z)), rxn34832; not balanced as written (CPDFORMERROR)
1,2-Diacyl-sn-glycerol (1-(9Z)-octadecenoyl,2-(11Z)-octadecenoyl, 18:1(9Z)/18:1(11Z)) + pinolenyl-coa <=> CoA + Triacylglycerol (18:1(9Z)/18:1(11Z)/18:3(5Z,9Z,12Z))
  acyl-CoA: diacylglycerol acyltransferase (18:3(5Z,9Z,12Z)), rxn34833; not balanced as written (CPDFORMERROR)
1,2-Diacyl-sn-glycerol (1-(9Z)-octadecenoyl,2-(11Z)-octadecenoyl, 18:1(9Z)/18:1(11Z)) + coniferonyl-coa <=> CoA + Triacylglycerol (18:1(9Z)/18:1(11Z)/18:4(5Z,9Z,12Z,15Z))
  acyl-CoA: diacylglycerol acyltransferase (18:4(5Z,9Z,12Z,15Z)), rxn34834; not balanced as written (CPDFORMERROR)
Palmitoyl-CoA + 1,2-Diacyl-sn-glycerol (1,2-di-(9Z)-octadecenoyl, 18:1(9Z)/18:1(9Z)) <=> CoA + Triacylglycerol (18:1(9Z)/18:1(9Z)/16:0)
  acyl-CoA: diacylglycerol acyltransferase (16:0), rxn34835; not balanced as written (CPDFORMERROR)
octadecanoyl-CoA + 1,2-Diacyl-sn-glycerol (1,2-di-(9Z)-octadecenoyl, 18:1(9Z)/18:1(9Z)) <=> CoA + Triacylglycerol (18:1(9Z)/18:1(9Z)/18:0)
  acyl-CoA: diacylglycerol acyltransferase (18:0), rxn34836; not balanced as written (CPDFORMERROR)
1,2-Diacyl-sn-glycerol (1,2-di-(9Z)-octadecenoyl, 18:1(9Z)/18:1(9Z)) + (11Z)-octadecenoyl-coa <=> CoA + Triacylglycerol (18:1(9Z)/18:1(9Z)/18:1(11Z))
  acyl-CoA: diacylglycerol acyltransferase (18:1(11Z)), rxn34837; not balanced as written (CPDFORMERROR)
Oleoyl-CoA + 1,2-Diacyl-sn-glycerol (1,2-di-(9Z)-octadecenoyl, 18:1(9Z)/18:1(9Z)) <=> CoA + Triacylglycerol (18:1(9Z)/18:1(9Z)/18:1(9Z))
  acyl-CoA: diacylglycerol acyltransferase (18:1(9Z)), rxn34838; not balanced as written (CPDFORMERROR)
1,2-Diacyl-sn-glycerol (1,2-di-(9Z)-octadecenoyl, 18:1(9Z)/18:1(9Z)) + pinolenyl-coa <=> CoA + Triacylglycerol (18:1(9Z)/18:1(9Z)/18:3(5Z,9Z,12Z))
  acyl-CoA: diacylglycerol acyltransferase (18:3(5Z,9Z,12Z)), rxn34839; not balanced as written (CPDFORMERROR)
1,2-Diacyl-sn-glycerol (1,2-di-(9Z)-octadecenoyl, 18:1(9Z)/18:1(9Z)) + coniferonyl-coa <=> CoA + Triacylglycerol (18:1(9Z)/18:1(9Z)/18:4(5Z,9Z,12Z,15Z))
  acyl-CoA: diacylglycerol acyltransferase (18:4(5Z,9Z,12Z,15Z)), rxn34840; not balanced as written (CPDFORMERROR)
S-Adenosyl-L-methionine + 1,2-Diacyl-sn-glycerol (1-hexadecanoyl,2-(11Z)-octadecenoyl, 16:0/18:1(11Z)) <=> H+ + 5-Methylthioadenosine + diacylglycerolhomoserine (16:0/18:1(11Z))
  betaine lipid synthase (3-amino-3-carboxypropyltransferase) (16:0/18:1(11Z)), rxn34841; not balanced as written (CPDFORMERROR)
S-Adenosyl-L-methionine + 1,2-Diacyl-sn-glycerol (1-hexadecanoyl,2-(9Z)-octadecenoyl, 16:0/18:1(9Z)) <=> H+ + 5-Methylthioadenosine + diacylglycerolhomoserine (16:0/18:1(9Z))
  betaine lipid synthase (3-amino-3-carboxypropyltransferase) (16:0/18:1(9Z)), rxn34842; not balanced as written (CPDFORMERROR)
S-Adenosyl-L-methionine + 1,2-Diacyl-sn-glycerol (1,2-di-(11Z)-octadecenoyl, 18:1(11Z)/18:1(11Z)) <=> H+ + 5-Methylthioadenosine + diacylglycerolhomoserine (18:1(11Z)/18:1(11Z))
  betaine lipid synthase (3-amino-3-carboxypropyltransferase) (18:1(11Z)/18:1(11Z)), rxn34843; not balanced as written (CPDFORMERROR)
S-Adenosyl-L-methionine + 1,2-Diacyl-sn-glycerol (1-(11Z)-octadecenoyl,2-(9Z)-octadecenoyl, 18:1(11Z)/18:1(9Z)) <=> H+ + 5-Methylthioadenosine + diacylglycerolhomoserine (18:1(11Z)/18:1(9Z))
  betaine lipid synthase (3-amino-3-carboxypropyltransferase) (18:1(11Z)/18:1(9Z)), rxn34844; not balanced as written (CPDFORMERROR)
S-Adenosyl-L-methionine + 1,2-Diacyl-sn-glycerol (1-(9Z)-octadecenoyl,2-(11Z)-octadecenoyl, 18:1(9Z)/18:1(11Z)) <=> H+ + 5-Methylthioadenosine + diacylglycerolhomoserine (18:1(9Z)/18:1(11Z))
  betaine lipid synthase (3-amino-3-carboxypropyltransferase) (18:1(9Z)/18:1(11Z)), rxn34845; not balanced as written (CPDFORMERROR)
S-Adenosyl-L-methionine + 1,2-Diacyl-sn-glycerol (1,2-di-(9Z)-octadecenoyl, 18:1(9Z)/18:1(9Z)) <=> H+ + 5-Methylthioadenosine + diacylglycerolhomoserine (18:1(9Z)/18:1(9Z))
  betaine lipid synthase (3-amino-3-carboxypropyltransferase) (18:1(9Z)/18:1(9Z)), rxn34846; not balanced as written (CPDFORMERROR)
1-hexadecanoyl-sn-glycerol 3-phosphate + cis-octadec-9-enoyl-[acyl-carrier protein] ((9Z)-n-C18:1) <=> 1-Hexadecanoyl-2-(9Z-octadecenoyl)-sn-glycero-3-phosphate + ACP
  1-hexadecanoyl-sn-glycerol 3-phosphate O-acyltransferase ((9Z)-C18:1) (ACP substrate), rxn34847; not balanced as written (CPDFORMERROR)
1-octadecanoyl-sn-glycerol 3-phosphate + cis-octadec-9-enoyl-[acyl-carrier protein] ((9Z)-n-C18:1) <=> ACP + 1-octadecanoyl,2-(9Z)-octadecenoyl-sn-glycerol 3-phosphate
  1-octadecanoyl-sn-glycerol 3-phosphate O-acyltransferase ((9Z)-C18:1) (ACP substrate), rxn34849; not balanced as written (CPDFORMERROR)
Palmitoyl-ACP + 1-octadec-11-enoyl-sn-glycerol 3-phosphate <=> ACP + 1-(11Z)-octadecenoyl,2-hexadecanoyl-sn-glycerol 3-phosphate
  1-octadec-11-enoyl-sn-glycerol 3-phosphate O-acyltransferase (n-C16:0) (ACP substrate), rxn34850; not balanced as written (CPDFORMERROR)
1-octadec-11-enoyl-sn-glycerol 3-phosphate + cis-octadec-9-enoyl-[acyl-carrier protein] ((9Z)-n-C18:1) <=> ACP + 1-(11Z)-octadecenoyl,2-(9Z)-octadecenoyl-sn-glycerol 3-phosphate
  1-octadec-11-enoyl-sn-glycerol 3-phosphate O-acyltransferase ((9Z)-C18:1) (ACP substrate), rxn34851; not balanced as written (CPDFORMERROR)
Palmitoyl-ACP + 1-octadec-9-enoyl-sn-glycerol 3-phosphate <=> ACP + 1-(9Z)-octadecenoyl,2-hexadecanoyl-sn-glycerol 3-phosphate
  1-octadec-9-enoyl-sn-glycerol 3-phosphateO-acyltransferase (n-C16:0) (ACP substrate), rxn34852; not balanced as written (CPDFORMERROR)
Hexadecenoyl-ACP + 1-octadec-9-enoyl-sn-glycerol 3-phosphate <=> ACP + 1-(9Z)-octadecenoyl,2-(9Z)-hexadecenoyl-sn-glycerol 3-phosphate
  1-octadec-9-enoyl-sn-glycerol 3-phosphateO-acyltransferase ((9Z)-C16:1) (ACP substrate), rxn34853; not balanced as written (CPDFORMERROR)
cis-octadec-11-enoyl-[acyl-carrier protein] + 1-octadec-9-enoyl-sn-glycerol 3-phosphate <=> ACP + 1-(9Z)-octadecenoyl,2-(11Z)-octadecenoyl-sn-glycerol 3-phosphate
  1-octadec-9-enoyl-sn-glycerol 3-phosphateO-acyltransferase ((11Z)-C18:1) (ACP substrate), rxn34854; not balanced as written (CPDFORMERROR)
1-octadec-9-enoyl-sn-glycerol 3-phosphate + cis-octadec-9-enoyl-[acyl-carrier protein] ((9Z)-n-C18:1) <=> ACP + 1,2-di-(9Z)-octadecenoyl-sn-glycerol 3-phosphate
  1-octadec-9-enoyl-sn-glycerol 3-phosphateO-acyltransferase ((9Z)-C18:1) (ACP substrate), rxn34855; not balanced as written (CPDFORMERROR)
1-hexadecanoyl-sn-glycerol 3-phosphate + (11Z)-octadecenoyl-coa <=> CoA + 1-hexadecanoyl,2-(11Z)-octadecenoyl-sn-glycerol 3-phosphate
  1-hexadecanoyl-sn-glycerol 3-phosphate O-acyltransferase ((11Z)-C18:1) (CoA substrate), rxn34856; not balanced as written (CPDFORMERROR)
Oleoyl-CoA + 1-hexadecanoyl-sn-glycerol 3-phosphate <=> CoA + H+ + 1-Hexadecanoyl-2-(9Z-octadecenoyl)-sn-glycero-3-phosphate
  1-hexadecanoyl-sn-glycerol 3-phosphate O-acyltransferase ((9Z)-C18:1) (CoA substrate), rxn34857
Oleoyl-CoA + 1-octadecanoyl-sn-glycerol 3-phosphate <=> CoA + 1-octadecanoyl,2-(9Z)-octadecenoyl-sn-glycerol 3-phosphate
  1-octadecanoyl-sn-glycerol 3-phosphate O-acyltransferase ((9Z)-C18:1) (CoA substrate), rxn34858; not balanced as written (CPDFORMERROR)
Palmitoyl-CoA + 1-octadec-11-enoyl-sn-glycerol 3-phosphate <=> CoA + 1-(11Z)-octadecenoyl,2-hexadecanoyl-sn-glycerol 3-phosphate
  1-octadec-11-enoyl-sn-glycerol 3-phosphate O-acyltransferase (n-C16:0) (CoA substrate), rxn34859; not balanced as written (CPDFORMERROR)
1-octadec-11-enoyl-sn-glycerol 3-phosphate + (11Z)-octadecenoyl-coa <=> CoA + 1-(11Z)-octadecenoyl,2-(11Z)-octadecenoyl-sn-glycerol 3-phosphate
  1-octadec-11-enoyl-sn-glycerol 3-phosphate O-acyltransferase ((11Z)-C18:1) (CoA substrate), rxn34860; not balanced as written (CPDFORMERROR)
Oleoyl-CoA + 1-octadec-11-enoyl-sn-glycerol 3-phosphate <=> CoA + 1-(11Z)-octadecenoyl,2-(9Z)-octadecenoyl-sn-glycerol 3-phosphate
  1-octadec-11-enoyl-sn-glycerol 3-phosphate O-acyltransferase ((9Z)-C18:1) (CoA substrate), rxn34861; not balanced as written (CPDFORMERROR)
Palmitoyl-CoA + 1-octadec-9-enoyl-sn-glycerol 3-phosphate <=> CoA + 1-(9Z)-octadecenoyl,2-hexadecanoyl-sn-glycerol 3-phosphate
  1-octadec-9-enoyl-sn-glycerol 3-phosphateO-acyltransferase (n-C16:0) (CoA substrate), rxn34862; not balanced as written (CPDFORMERROR)
1-octadec-9-enoyl-sn-glycerol 3-phosphate + (11Z)-octadecenoyl-coa <=> CoA + 1-(9Z)-octadecenoyl,2-(11Z)-octadecenoyl-sn-glycerol 3-phosphate
  1-octadec-9-enoyl-sn-glycerol 3-phosphateO-acyltransferase ((11Z)-C18:1) (CoA substrate), rxn34863; not balanced as written (CPDFORMERROR)
Oleoyl-CoA + 1-octadec-9-enoyl-sn-glycerol 3-phosphate <=> CoA + 1,2-di-(9Z)-octadecenoyl-sn-glycerol 3-phosphate
  1-octadec-9-enoyl-sn-glycerol 3-phosphateO-acyltransferase ((9Z)-C18:1) (CoA substrate), rxn34864; not balanced as written (CPDFORMERROR)
2 NADH + O2 + 2 H+ + 2'-O-all-cis-5,9,12,15-octadecatetraenoyl-sulfoquinovosyldiacylglycerol (2'-18:4(5,9,12,15)/18:1(9Z)/16:0) <=> 2 H2O + 2 NAD + 2'-O-all-cis-5,9,12,15-octadecatetraenoyl-sulfoquinovosyldiacylglycerol (2'-18:4(5,9,12,15)/18:2(9Z,12Z)/16:0)
  oleate desaturase (2'-18:4(5Z,9Z,12Z,15Z)/18:2(9Z,12Z)/16:0), rxn34865; not balanced as written (CPDFORMERROR)
2 NADH + O2 + 2 H+ + 2'-O-all-cis-5,9,12,15-octadecatetraenoyl-sulfoquinovosyldiacylglycerol (2'-18:4(5,9,12,15)/18:2(9Z,12Z)/16:0) <=> 2 H2O + 2 NAD + 2'-O-all-cis-5,9,12,15-octadecatetraenoyl-sulfoquinovosyldiacylglycerol (2'-18:4(5,9,12,15)/18:3(9Z,12Z,15Z)/16:0)
  linoleate desaturase (2'-18:4(5Z,9Z,12Z,15Z)/18:3(9Z,12Z,15Z)/16:0), rxn34866; not balanced as written (CPDFORMERROR)
2 NADH + O2 + 2 H+ + 2'-O-all-cis-5,9,12-octadecatrienoyl-sulfoquinovosyldiacylglycerol (2'-18:3(5,9,12)/18:1(9Z)/16:0) <=> 2 H2O + 2 NAD + 2'-O-all-cis-5,9,12-octadecatrienoyl-sulfoquinovosyldiacylglycerol (2'-18:3(5,9,12)/18:2(9Z,12Z)/16:0)
  oleate desaturase (2'-18:3(5Z,9Z,12Z)/18:2(9Z,12Z)/16:0), rxn34867; not balanced as written (CPDFORMERROR)
2 NADH + O2 + 2 H+ + 2'-O-all-cis-5,9,12-octadecatrienoyl-sulfoquinovosyldiacylglycerol (2'-18:3(5,9,12)/18:2(9Z,12Z)/16:0) <=> 2 H2O + 2 NAD + 2'-O-all-cis-5,9,12-octadecatrienoyl-sulfoquinovosyldiacylglycerol (2'-18:3(5,9,12)/18:3(9Z,12Z,15Z)/16:0)
  linoleate desaturase (2'-18:3(5Z,9Z,12Z)/18:3(9Z,12Z,15Z)/16:0), rxn34868; not balanced as written (CPDFORMERROR)
H2O + 1,2-Diacyl-sn-glycerol (1-hexadecanoyl,2-(11Z)-octadecenoyl, 16:0/18:1(11Z)) <=> H+ + octadecenoate + 1-monoacylglycerol (16:0)
  1,2-diacyl-sn-glycerol acylhydrolase (16:0/18:1(11Z)), rxn34869; not balanced as written (CPDFORMERROR)
H2O + 1,2-Diacyl-sn-glycerol (1-hexadecanoyl,2-(9Z)-octadecenoyl, 16:0/18:1(9Z)) <=> H+ + 1-monoacylglycerol (16:0) + octadecenoate (18:1(9Z))
  1,2-diacyl-sn-glycerol acylhydrolase (16:0/18:1(9Z)), rxn34870; not balanced as written (CPDFORMERROR)
H2O + 1,2-Diacyl-sn-glycerol (1-octadecanoyl,2-(9Z)-octadecenoyl, 18:0/18:1(9Z)) <=> H+ + 1-monoacylglycerol (18:0) + octadecenoate (18:1(9Z))
  1,2-diacyl-sn-glycerol acylhydrolase (18:0/18:1(9Z)), rxn34871; not balanced as written (CPDFORMERROR)
H2O + 1,2-Diacyl-sn-glycerol (1,2-di-(11Z)-octadecenoyl, 18:1(11Z)/18:1(11Z)) <=> H+ + octadecenoate + 1-monoacylglycerol (18:1(11Z))
  1,2-diacyl-sn-glycerol acylhydrolase (18:1(11Z)/18:1(11Z)), rxn34872; not balanced as written (CPDFORMERROR)
H2O + 1,2-Diacyl-sn-glycerol (1-(11Z)-octadecenoyl,2-(9Z)-octadecenoyl, 18:1(11Z)/18:1(9Z)) <=> H+ + 1-monoacylglycerol (18:1(11Z)) + octadecenoate (18:1(9Z))
  1,2-diacyl-sn-glycerol acylhydrolase (18:1(11Z)/18:1(9Z)), rxn34873; not balanced as written (CPDFORMERROR)
H2O + 1,2-Diacyl-sn-glycerol (1-(9Z)-octadecenoyl,2-(11Z)-octadecenoyl, 18:1(9Z)/18:1(11Z)) <=> H+ + octadecenoate + 1-monoacylglycerol (18:1(9Z))
  1,2-diacyl-sn-glycerol acylhydrolase (18:1(9Z)/18:1(11Z)), rxn34874; not balanced as written (CPDFORMERROR)
H2O + 1,2-Diacyl-sn-glycerol (1,2-di-(9Z)-octadecenoyl, 18:1(9Z)/18:1(9Z)) <=> H+ + 1-monoacylglycerol (18:1(9Z)) + octadecenoate (18:1(9Z))
  1,2-diacyl-sn-glycerol acylhydrolase (18:1(9Z)/18:1(9Z)), rxn34875; not balanced as written (CPDFORMERROR)
ATP + 1,2-Diacyl-sn-glycerol (1-hexadecanoyl,2-(11Z)-octadecenoyl, 16:0/18:1(11Z)) <=> ADP + H+ + 1-hexadecanoyl,2-(11Z)-octadecenoyl-sn-glycerol 3-phosphate
  diacylglycerol kinase (16:0/18:1(11Z)), rxn34876; not balanced as written (CPDFORMERROR)
ATP + 1,2-Diacyl-sn-glycerol (1-hexadecanoyl,2-(9Z)-octadecenoyl, 16:0/18:1(9Z)) <=> ADP + H+ + 1-Hexadecanoyl-2-(9Z-octadecenoyl)-sn-glycero-3-phosphate
  diacylglycerol kinase (16:0/18:1(9Z)), rxn34877; not balanced as written (CPDFORMERROR)
ATP + 1,2-Diacyl-sn-glycerol (1-hexadecanoyl,2-(9Z)-octadecenoyl, 16:0/18:1(9Z)) <=> ADP + H+ + 1-Hexadecanoyl-2-(9Z-octadecenoyl)-sn-glycero-3-phosphate
  diacylglycerol kinase (16:0/18:1(9Z)), chloroplast, rxn34878; also called diacylglycerol kinase (16:0/18:1(9Z)); not balanced as written (CPDFORMERROR); obsolete duplicate of rxn34877